TANK (Homo sapiens): relations recorded in Comparative Toxicogenomics Database
Gene-to-gene relations here were derived automatically, often by joining two papers through a shared chemical. They need not mean that one gene acts on the other.

TANK has its expression controlled by ESR2 [PMID 14699072, 20404318]; TNF [PMID 30096344].
TANK is affected by (-)-demecolcine [PMID 23649840]; (-)-epigallocatechin 3-gallate [PMID 16084531]; 17beta-estradiol [PMID 14699072, 20404318]; 4-hydroxynon-2-enal [PMID 12419474]; 5-fluorouracil [PMID 16803524]; Arsenic [PMID 19962721]; CGP 52608 [PMID 28238834]; FR900359 [PMID 37730182]; N(alpha)-methyl-L-tryptophan [PMID 31054353]; N-acetyl-L-cysteine [PMID 16084531]; Vincristine [PMID 23649840]; all-trans-retinoic acid [PMID 33167477]; bisphenol A [PMID 21786754, 25181051, 30903817, 31601247]; bortezomib [PMID 20977926]; caffeine [PMID 35688186]; carbamazepine [PMID 24752500]; cisplatin [PMID 16803524]; coumarin [PMID 35688186]; diclofenac [PMID 24752500]; dicrotophos [PMID 28302478]; diepoxybutane [PMID 29792945]; doxorubicin [PMID 29803840]; epichlorohydrin [PMID 29792945]; ethyl methanesulfonate [PMID 23649840]; fluoride salt [PMID 19962721].
TANK is affected by formaldehyde [PMID 23649840]; gold molecular entity [PMID 30096344]; hydrogen peroxide [PMID 12419474]; imatinib methanesulfonate [PMID 21935477]; methyl methanesulfonate [PMID 23649840]; rigosertib [PMID 22351695]; silicon dioxide [PMID 21540303]; silver molecular entity [PMID 30096344]; sodium arsenite [PMID 12016162, 29361514]; succimer [PMID 26378955]; testosterone [PMID 33359661]; urethane [PMID 28818685]; valproic acid [PMID 23179753, 29154799].
TANK is in a complex with RORA.